Exosomes Derived from M2 Macrophages Exert a Therapeutic Effect via Inhibition of the PI3K/AKT/mTOR Pathway in Rats with Knee Osteoarthritic
Exosomes Derived from M2 Macrophages Exert a Therapeutic Effect via Inhibition of the PI3K/AKT/mTOR Pathway in Rats with Knee Osteoarthritic. Zha Xi Da-wa, et al. Biomed Res Int. 2021;2021:7218067. PMC8683166, F6

Schematic diagram of the protective mechanism of exosomes derived from M2 macrophage against KOA through the PI3K/AKT/mTOR signaling pathway. Exosomes derived from M2 macrophage can regulate the production of proinflammatory factors and the level of osteogenesis-related proteins.

Possible Homo sapiens genes, matched automatically to the figure's text: IL4, PIK3CA, PIK3CB, PIK3CD, PIK3CG, PIK3R3, PIK3R4, PIK3R5, PIK3R6, PIK3R1, PIK3R2, AKT1, AKT2, AKT3, MTOR
